Equation: glyoxylate + acetyl-CoA + H2O = (S)-malate + CoA + H(+)
Left side:
- glyoxylate: CHEBI:36655; formula C2HO3, charge -1; SMILES O=CC(=O)[O-]
- acetyl-CoA [acetyl-CoA(4−)]: CHEBI:57288; formula C23H34N7O17P3S, charge -4; SMILES CC(=O)SCCNC(=O)CCNC(=O)[C@H](O)C(C)(C)COP(=O)([O-])OP(=O)([O-])OC[C@H]1O[C@@H](n2cnc3c(N)ncnc32)[C@H](O)[C@@H]1OP(=O)([O-])[O-]
- H2O [water]: CHEBI:15377; formula H2O, charge 0; SMILES O
Right side:
- (S)-malate [(S)-malate(2−)]: CHEBI:15589; formula C4H4O5, charge -2; SMILES O=C([O-])C[C@H](O)C(=O)[O-]
- CoA [coenzyme A(4−)]: CHEBI:57287; formula C21H32N7O16P3S, charge -4; SMILES CC(C)(COP(=O)([O-])OP(=O)([O-])OC[C@H]1O[C@@H](n2cnc3c(N)ncnc32)[C@H](O)[C@@H]1OP(=O)([O-])[O-])[C@@H](O)C(=O)NCCC(=O)NCCS
- H(+) [hydron]: CHEBI:15378; formula H, charge 1; SMILES [H+]
Reaction SMILES (left to right): [H]C(=O)C(=O)[O-].CC(=O)SCCNC(=O)CCNC(=O)[C@H](O)C(C)(C)COP(=O)([O-])OP(=O)([O-])OC[C@H]1O[C@@H](N2C=NC3=C2N=CN=C3N)[C@H](O)[C@@H]1OP(=O)([O-])[O-].[H]O[H]>>O=C([O-])C[C@H](O)C(=O)[O-].CC(C)(COP(=O)([O-])OP(=O)([O-])OC[C@H]1O[C@@H](N2C=NC3=C2N=CN=C3N)[C@H](O)[C@@H]1OP(=O)([O-])[O-])[C@@H](O)C(=O)NCCC(=O)NCCS.[H+]
Status: approved, chemically balanced.

Enzymes curated in Swiss-Prot (110 proteins, 107 organisms):
- Arabidopsis thaliana (Mouse-ear cress): MLS (Q9LZC3; experimental; PMID:15272001)
- Corynebacterium glutamicum (strain ATCC 13032 / DSM 20300 / JCM 1318 / BCRC 11384 / CCUG 27702 / LMG 3730 / NBRC 12168 / NCIMB 10025 / NRRL B-2784 / 534): glcB (P42450; experimental; PMID:7812449)
- Haloferax volcanii (strain ATCC 29605 / DSM 3757 / JCM 8879 / NBRC 14742 / NCIMB 2012 / VKM B-1768 / DS2) (Halobacterium volcanii): aceB (D4GTL2; experimental; PMID:9738442)
- Homo sapiens (Human): CLYBL (Q8N0X4; experimental; PMID:24334609, PMID:29056341)
- Mycobacterium tuberculosis (strain CDC 1551 / Oshkosh): glcB (P9WK16; experimental; PMID:12393860)
- Nematostella vectensis (Starlet sea anemone): NEMVEDRAFT_v1g160432 (A7RM90; physiological direction left-to-right; experimental; PMID:37043529)
- Agrobacterium fabrum (strain C58 / ATCC 33970) (Agrobacterium tumefaciens (strain C58)): glcB (Q8UJ85; by sequence model)
- Alkalilimnicola ehrlichii (strain ATCC BAA-1101 / DSM 17681 / MLHE-1): glcB (Q0A845; by sequence model)
- Aromatoleum aromaticum (strain DSM 19018 / LMG 30748 / EbN1) (Azoarcus sp. (strain EbN1)): glcB (Q5P811; by sequence model)
- Aspergillus nidulans (strain FGSC A4 / ATCC 38163 / CBS 112.46 / NRRL 194 / M139) (Emericella nidulans): acuE (P28344)
- Bordetella bronchiseptica (strain ATCC BAA-588 / NCTC 13252 / RB50) (Alcaligenes bronchisepticus): glcB (Q7WR61; by sequence model)
- Bordetella parapertussis (strain 12822 / ATCC BAA-587 / NCTC 13253): glcB (Q7W294; by sequence model)
- Bordetella pertussis (strain Tohama I / ATCC BAA-589 / NCTC 13251): glcB (Q7VT71; by sequence model)
- Bordetella petrii (strain ATCC BAA-461 / DSM 12804 / CCUG 43448 / CIP 107267 / Se-1111R): glcB (A9IHH4; by sequence model)
- Bradyrhizobium diazoefficiens (strain JCM 10833 / BCRC 13528 / IAM 13628 / NBRC 14792 / USDA 110): glcB (Q89UE3; by sequence model)
- Bradyrhizobium sp. (strain ORS 278): glcB (A4YM47; by sequence model)
- Brassica napus (Rape): (P13244; by similarity)
- Brucella abortus (strain 2308): glcB (Q2YRK5; by sequence model)
- Brucella abortus (strain S19): glcB (B2S793; by sequence model)
- Brucella abortus biovar 1 (strain 9-941): glcB (Q57BM8; by sequence model)
- Brucella anthropi (strain ATCC 49188 / DSM 6882 / CCUG 24695 / JCM 21032 / LMG 3331 / NBRC 15819 / NCTC 12168 / Alc 37) (Ochrobactrum anthropi): glcB (A6WYD2; by sequence model)
- Brucella canis (strain ATCC 23365 / NCTC 10854 / RM-666): glcB (A9M752; by sequence model)
- Brucella melitensis biotype 1 (strain ATCC 23456 / CCUG 17765 / NCTC 10094 / 16M): glcB (Q8YIR3; by sequence model)
- Brucella melitensis biotype 2 (strain ATCC 23457): glcB (C0RES0; by sequence model)
- Brucella ovis (strain ATCC 25840 / 63/290 / NCTC 10512): glcB (A5VS09; by sequence model)
- Brucella suis (strain ATCC 23445 / NCTC 10510): glcB (A9WWC9; by sequence model)
- Brucella suis biovar 1 (strain 1330): glcB (Q8FZ50; by sequence model)
- Caenorhabditis elegans: icl-1 (Q10663; physiological direction left-to-right; by similarity)
- Candida tropicalis (Yeast): PMS1 (Q02216)
- Chelativorans sp. (strain BNC1): glcB (Q11BE3; by sequence model)
- Chromohalobacter israelensis (strain ATCC BAA-138 / DSM 3043 / CIP 106854 / NCIMB 13768 / 1H11) (Chromohalobacter salexigens): glcB (Q1QSR0; by sequence model)
- Corynebacterium efficiens (strain DSM 44549 / YS-314 / AJ 12310 / JCM 11189 / NBRC 100395): glcB (Q8FNB3; by sequence model)
- Cucumis sativus (Cucumber): (P08216)
- Cucurbita maxima (Pumpkin) (Winter squash): (P24571; by similarity)
- Delftia acidovorans (strain DSM 14801 / SPH-1): glcB (A9BRF0; by sequence model)
- Dictyostelium discoideum (Social amoeba): masA (Q8T2K9; physiological direction left-to-right; by similarity)
- Escherichia coli (strain K12): aceB (P08997); glcB (P37330; by sequence model)
- Escherichia coli O6:H1 (strain CFT073 / ATCC 700928 / UPEC): glcB (Q8FDN6; by sequence model)
- Geobacillus kaustophilus (strain HTA426): glcB (Q5KZR8; by sequence model)
- Geobacillus sp. (strain WCH70): glcB (C5D2K6; by sequence model)
- Geobacillus thermodenitrificans (strain NG80-2): glcB (A4IN50; by sequence model)
- Gillisella ampelina (strain ATCC BAA-846 / DSM 112012 / S4) (Agrobacterium vitis): glcB (B9JXY6; by sequence model)
- Glycine max (Soybean) (Glycine hispida): (P45458; by similarity)
- Gossypium hirsutum (Upland cotton) (Gossypium mexicanum): (P17432; by similarity)
- Halalkalibacterium halodurans (strain ATCC BAA-125 / DSM 18197 / FERM 7344 / JCM 9153 / C-125) (Bacillus halodurans): glcB (Q9KB03; by sequence model)
- Marinobacter nauticus (strain ATCC 700491 / DSM 11845 / VT8) (Marinobacter aquaeolei): glcB (A1U1Q6; by sequence model)
- Mesorhizobium japonicum (strain LMG 29417 / CECT 9101 / MAFF 303099) (Mesorhizobium loti (strain MAFF 303099)): glcB (Q98DK4; by sequence model)
- Mus musculus (Mouse): Clybl (Q8R4N0; by similarity)
- Mycobacterium avium (strain 104): glcB (A0QGM8; by sequence model)
- Mycobacterium bovis (strain ATCC BAA-935 / AF2122/97): glcB (P0A5J5; by sequence model)
- Mycobacterium bovis (strain BCG / Pasteur 1173P2): glcB (A1KJP9; by sequence model)
- Mycobacterium bovis (strain BCG / Tokyo 172 / ATCC 35737 / TMC 1019): glcB (C1APB4; by sequence model)
- Mycobacterium leprae (strain Br4923): glcB (B8ZSN3; by sequence model)
- Mycobacterium leprae (strain TN): glcB (O32913; by sequence model)
- Mycobacterium marinum (strain ATCC BAA-535 / M): glcB (B2HSY2; by sequence model)
- Mycobacterium sp. (strain JLS): glcB (A3Q0E7; by sequence model)
- Mycobacterium sp. (strain KMS): glcB (A1UGU7; by sequence model)
- Mycobacterium sp. (strain MCS): glcB (Q1B860; by sequence model)
- Mycobacterium tuberculosis (strain ATCC 25177 / H37Ra): glcB (A5U3K4; by sequence model)
- Mycobacterium tuberculosis (strain ATCC 25618 / H37Rv): glcB (P9WK17; by sequence model)
- Mycobacterium ulcerans (strain Agy99): glcB (A0PSI5; by sequence model)
- Mycobacteroides abscessus (strain ATCC 19977 / DSM 44196 / CCUG 20993 / CIP 104536 / JCM 13569 / NCTC 13031 / TMC 1543 / L948) (Mycobacterium abscessus): glcB (B1MB69; by sequence model)
- Mycolicibacterium gilvum (strain PYR-GCK) (Mycobacterium gilvum (strain PYR-GCK)): glcB (A4TAC4; by sequence model)
- Mycolicibacterium paratuberculosis (strain ATCC BAA-968 / K-10) (Mycobacterium paratuberculosis): glcB (Q73ZQ2; by sequence model)
- Mycolicibacterium vanbaalenii (strain DSM 7251 / JCM 13017 / BCRC 16820 / KCTC 9966 / NRRL B-24157 / PYR-1) (Mycobacterium vanbaalenii): glcB (A1T9P9; by sequence model)
- Myxococcus xanthus (strain DK1622): mls (P95329)
- Neurospora crassa (strain ATCC 24698 / 74-OR23-1A / CBS 708.71 / DSM 1257 / FGSC 987): acu-9 (P28345)
- Nitrobacter hamburgensis (strain DSM 10229 / NCIMB 13809 / X14): glcB (Q1QHK3; by sequence model)
- Nitrobacter winogradskyi (strain ATCC 25391 / DSM 10237 / CIP 104748 / NCIMB 11846 / Nb-255): glcB (Q3SNX3; by sequence model)
- Nocardia farcinica (strain IFM 10152): glcB (Q5YWU1; by sequence model)
- Oryza sativa subsp. japonica (Rice): MS (Q7XUG1; by sequence model)
- Paraburkholderia xenovorans (strain LB400): glcB (Q13YU3; by sequence model)
- Pichia angusta (Yeast) (Hansenula polymorpha): MAS (P21360)
- Pseudomonas aeruginosa (strain ATCC 15692 / DSM 22644 / CIP 104116 / JCM 14847 / LMG 12228 / 1C / PRS 101 / PAO1): glcB (Q9I636; by sequence model)
- Pseudomonas aeruginosa (strain LESB58): glcB (B7V467; by sequence model)
- Pseudomonas aeruginosa (strain UCBPP-PA14): glcB (Q02TT1; by sequence model)
- Pseudomonas fluorescens: glcB (O05137; by sequence model)
- Pseudomonas fluorescens (strain ATCC BAA-477 / NRRL B-23932 / Pf-5): glcB (Q4K4S5; by sequence model)
- Pseudomonas fluorescens (strain Pf0-1): glcB (Q3K5N4; by sequence model)
- Pseudomonas paraeruginosa (strain DSM 24068 / PA7) (Pseudomonas aeruginosa (strain PA7)): glcB (A6UYU5; by sequence model)
- Pseudomonas putida (strain ATCC 47054 / DSM 6125 / CFBP 8728 / NCIMB 11950 / KT2440): glcB (Q88QX8; by sequence model)
- Pseudomonas syringae pv. tomato (strain ATCC BAA-871 / DC3000): glcB2 (Q87Z72; by sequence model); glcB1 (Q88AB2; by sequence model)
- Raphanus sativus (Radish) (Raphanus raphanistrum var. sativus): MLS (Q43827; by similarity)
- Rattus norvegicus (Rat): Clybl (Q5I0K3; by similarity)
- Rhizobium etli (strain ATCC 51251 / DSM 11541 / JCM 21823 / NBRC 15573 / CFN 42): glcB (Q2KE51; by sequence model)
- Rhizobium etli (strain CIAT 652): glcB (B3PWJ0; by sequence model)
- Rhizobium johnstonii (strain DSM 114642 / LMG 32736 / 3841) (Rhizobium leguminosarum bv. viciae): glcB (Q1MNB0; by sequence model)
- Rhizobium leguminosarum bv. trifolii (strain WSM2304): glcB (B5ZVA2; by sequence model)
- Rhizobium leguminosarum bv. viciae: glcB (Q937W7; by sequence model)
- Rhizobium meliloti (strain 1021) (Ensifer meliloti) (Sinorhizobium meliloti): glcB (Q92TA4; by sequence model)
- Rhizobium rhizogenes (strain K84 / ATCC BAA-868) (Agrobacterium radiobacter): glcB (B9JG75; by sequence model)
- Rhodococcoides fascians (Rhodococcus fascians): glcB (Q9AE55; by sequence model)
- Rhodococcus erythropolis (strain PR4 / NBRC 100887): glcB (C0ZZZ0; by sequence model)
- Rhodopseudomonas palustris (strain ATCC BAA-98 / CGA009): glcB (Q6N234; by sequence model)
- Rhodopseudomonas palustris (strain BisB5): glcB (Q13BC6; by sequence model)
- Rhodopseudomonas palustris (strain HaA2): glcB (Q2J0A5; by sequence model)
- Rhodopseudomonas palustris (strain TIE-1): glcB (B3QKU1; by sequence model)
- Ricinus communis (Castor bean): (P17815; by similarity)
- Saccharomyces cerevisiae (strain ATCC 204508 / S288c) (Baker's yeast): DAL7 (P21826; by similarity); MLS1 (P30952; by similarity)
- Saccharomyces cerevisiae (strain YJM789) (Baker's yeast): MLS1 (A6ZRW6; by similarity)
- Shigella flexneri: glcB (P59663; by sequence model)
- Sinorhizobium fredii (strain NBRC 101917 / NGR234): glcB (C3MBD2; by sequence model)
- Sinorhizobium medicae (strain WSM419) (Ensifer medicae): glcB (A6UEL4; by sequence model)
- Streptomyces arenae: aceB (P77947)
- Streptomyces clavuligerus: aceB (Q9ZH77)
- Variovorax paradoxus (strain S110): glcB (C5CJB5; by sequence model)
- Zea mays (Maize): LIP (P49081; by similarity)

Literature: PMID:7925370, PMID:12930982, PMID:12393860, PMID:13816984

Enzyme classification: EC 2.3.3.9, malate synthase
Gene Ontology function: GO:0004474 malate synthase activity
Cross-references: M-CSA M0053; EcoCyc MALSYN-RXN; MetaCyc MALSYN-RXN; KEGG R00472
Rhea entry RHEA:18181.
